Relations of Homo sapiens MID1IP1-AS1 in Comparative Toxicogenomics Database, through Pathway Commons
Pathway Commons computed the links between genes from records about chemicals. Many just mean that two genes share a chemical or a treatment in the cited papers.

MID1IP1-AS1 controls expression of MID1IP1 [PMID 33656867].
MID1IP1-AS1 is affected by ozone [PMID 33656867].